# DNA mismatch repair protein MLH3
KEGG ortholog K08739
Symbol: MLH3

[Pathways]
Mismatch repair (map03430)

[Diseases]
Colorectal cancer (H00020)
Mismatch repair deficiency (H00876)
Hereditary nonpolyposis colorectal cancer (H02565)

[Functional classification]
KEGG Orthology (KO) > Brite Hierarchies > Protein families: genetic information processing > DNA repair and recombination proteins
DNA repair and recombination proteins > Eukaryotic type > SSBR (single strand breaks repair) > MMR (mismatch excision repair) > MutL homologs

[Genes in model organisms]
Homo sapiens (human): MLH3
Mus musculus (house mouse): Mlh3
Saccharomyces cerevisiae (budding yeast): MLH3
Arabidopsis thaliana (thale cress): MLH3
Rattus norvegicus (rat): Mlh3
Danio rerio (zebrafish): mlh3
Oryza sativa japonica (Japanese rice): 4347791

[References]
Wang TF et al. Functional specificity of MutL homologs in yeast: evidence for three Mlh1-based heterocomplexes with distinct roles during meiosis in recombination and mismatch correction. Proc Natl Acad Sci U S A 96:13914-9 (1999) doi:10.1073/pnas.96.25.14186
Harfe BD et al. Discrete in vivo roles for the MutL homologs Mlh2p and Mlh3p in the removal of frameshift intermediates in budding yeast. Curr Biol 10:145-8 (2000) doi:10.1016/S0960-9822(00)00314-6
